Pathway figure: A potential nuclear factorKB activation pathway obtained by RNA-sequencing analysis in canine diffuse large B-cell lymphomas
Paper: New molecular and therapeutic insights into canine diffuse large B-cell lymphoma elucidates the role of the dog as a model for human disease. Luca Aresu, et al. Haematologica. 2019 Jun;104(6):e256-e259. PMC6545862, Figure 1
Candidate Homo sapiens genes, from OCR of the figure and alias matching: CD19, CD79A, TLR9, SYK, AKT2, PLCG2, BLNK, MYD88, CARD11, BCL10, MTOR, TRAF6, TAB2, TNFAIP3, IKBKG, NFKBIA, RELA, SRC, LYN, BLK, BTK, IK

Caption: Schematic representation of a potential nuclear factor-κB activation pathway obtained by RNA-sequencing analysis in canine diffuse large B-cell lymphomas. Red, upregulated genes. Green, downregulated genes. Yellow, genes that are neither upregulated or downregulated.
